Regulon: YsiA regulon
Organism: Bacillus subtilis 168
Source: DBTBS 4.1
Positions: relative to the transcription start
YsiA binding is inhibited by long-chain acyl-CoAs.
Factor type: TetR family
Consensus sequence: WTGAATGAMTANTCATTCAN

Repressed targets (6):
- yhfL: SigA promoter, site GCTCTTGAGTGTTTTTTTCTGTTTCTCTATAATGGAGAAGAAAGCTTGGCTTCAATAATGAATGACTATTCATTCACTTAAG at -38:+44, Matsuoka H, et al. (2006): NB DB PE GS FT RG
Operon ykuFG
  - ykuF: SigA promoter, site TGTGCTGACAGAGGCAGGGATATAATGATAGAATATTATTGAATGAATAATCATTCACAATTG at -36:+27, Matsuoka H, et al. (2006): NB DB PE GS FT RG
  - ykuG, putative cell wall-binding protein
Operon lcfA-ysiAB-etfBA
  - ysiA: SigA promoter, site GAATAAACTTGACAAACCTGAAAATCCTTCTTATCATGAAATTATGAATGAATAGTCATTCATTTCT at -43:+24, Matsuoka H, et al. (2006): NB DB PE RG FT RG
Operon yusMLKJ
  - yusL: SigA promoter, site CTATTGAAGTCGAACCGGAAATCTTTTAAGATGAAAGAAGAAACGGGTTTCATTTTTTTTAGTCAAAAAATGAATGACTATTCATTCAATGTT at -38:+55, Matsuoka H, et al. (2006): NB DB PE GS FT RG
Operon ywjF-acdA-rpoE
  - ywjF: SigA promoter, site TATTGACTGAACACTCATTCATTATTTATCATAAAGATAATCT at -37:+6, Matsuoka H, et al. (2006): NB DB PE GS FT RG
